Regulation of mitochondrial transport and myelination enabled by tomm70 Drer
GO-CAM causal activity model. Organism: Danio rerio.
Gene products: tomm70

Activities:
1. activity of tomm70 [mutant phenotype: PMID 40151845]
   is causally upstream of or within axonal transport of mitochondrion [mutant phenotype: PMID 40151845]
2. activity of tomm70 [mutant phenotype: PMID 40151845]
   is causally upstream of or within dendritic transport of mitochondrion [mutant phenotype: PMID 40151845]
3. activity of tomm70 [mutant phenotype: PMID 40151845]
   is causally upstream of or within myelination [mutant phenotype: PMID 40151845]